Polypeptide chain elongation in Ureaplasma parvum serovar 3 (strain ATCC 27815 / 27 / NCTC 11736)

Class: Protein biosynthesis

Member: Elongation factor P, gene efp (UPA3_0306), UniProt B1AIT6
  Location: Cytoplasm
  Function: Involved in peptide bond synthesis. Stimulates efficient translation and peptide-bond synthesis on native or reconstituted 70S ribosomes in vitro. Probably functions indirectly by altering the affinity of the ribosome for aminoacyl-tRNA, thus increasing their reactivity as acceptors for peptidyl transferase.
  Evidence for the pathway: by sequence model
